mono-N-desethylamiodarone
organism not stated, Comparative Toxicogenomics Database, MeSH C440780

Interactions in context:
- TNF protein results in increased susceptibility to mono-N-desethylamiodarone (PMID 21984482)
